Pathway figure: Mechanism of response to anti-EGFR inhibitors
Paper: A combined oncogenic pathway signature of BRAF, KRAS and PI3KCA mutation improves colorectal cancer classification and cetuximab treatment prediction. Sun Tian, et al. Gut. 2013 Apr;62(4):540-549. PMC3596735, F5
Text mining of the figure suggests these Homo sapiens genes: EGFR, KRAS, BRAF

Caption: Mechanism of response to anti-EGFR inhibitors. The combined oncogenic pathway signature can not only identify tumours with one specific mutation, but also patients with an activated EGFR pathway caused by other aberrations, or by unknown activation mechanisms.
